Functional significance of several key genes from four KEGG pathways differentially expressed in female and male magpies
Transcriptome analysis revealed potential mechanisms of differences in physiological stress responses between caged male and female magpies. Yu Wang, et al. BMC Genomics. 2019;20:447. PMC6547487, F5

Functional significance of several key genes from four KEGG pathways differentially expressed in female and male magpies. The proteins encoded by genes marked in blue were upregulated in female birds, whereas genes upregulated in male birds are in red. a The relationship between the key DEGs and stress resistance excerpted from the FOXO signaling pathway (ko04068) shown in Additional file : Figure S2; the JNK stress resistance gene was upregulated in females, and the SIRT1 stress resistance gene was upregulated in males. b The relationship between the key DEGs and energy metabolism excerpted from the AMPK signaling pathway (ko04152) shown in Additional file : Figure S3; females enhanced AMPK and G6Pase to regulate energy metabolism. c The relationship between the key DEGs and the immune system excerpted from the Th1 and Th2 cell differentiation pathway (ko04658) and the Th17 cell differentiation pathway (ko04659) shown in Additional file : Figure S4A and S4B, respectively; females upregulated MHC II, JNK, and SMADs to promote the differentiation of Th1/Th2 and Th17 cells, whereas males inhibited the differentiation of Th17 cells through Th1 cells. d The relationship between key DEGs and longevity excerpted from the longevity regulating pathway (ko04211) and the longevity regulating pathway worm (ko04212) shown in Additional file : Figure S5A and S5B, respectively; females regulated longevity through the AMPK energy metabolism and JNK stress resistance pathways, whereas males regulated longevity through CREB and SIRT1 stress resistance genes. Boxes represent signal pathways or gene products (i.e., proteins or RNA); solid arrows represent interactions and relationships between molecules; dotted arrows represent indirect or unknown relationships; the double helix represents DNA, circles represent molecules as indicated, and + P represents the process of phosphorylation. JNK, c-Jun N-terminal kinase; FOXO, forkhead box protein; CBP, E1A/CREB-binding protein; Cadd45, growth arrest and DNA-damage-inducible protein; Mn-SOD, Mn-superoxide dismutase; ATM, serine-protein kinase ATM; AMPK, 5′-AMP-activated protein kinase; PFK-2, 6-phosphofructo-2-kinase; HNF4α, hepatocyte nuclear factor 4α; G6Pase, glucose-6-phosphatase; eEF2K, elongation factor 2 kinase; eEF-2, elongation factor 2; GS, glycogen synthase; MHCII, major histocompatibility complex, class II; APC, antigen-presenting cells; NK cells, natural killer cells; IFNγ, interferon-γ; IFNγR, interferon-γ receptor; JAK1/2, Janus kinase 1/2; STAT1, signal transducer and activator of transcription 1; LAT, linker for activation of T-cells; P38, p38 MAP kinase; Jun, transcription factor AP-1; TGF-β, transforming growth factor β: TGFβ-R, TGF-β receptor; SMADs, mothers against decapentaplegic homolog; RORγt, RAR-related orphan receptor γ; RORα, RAR-related orphan receptor α; T-bet, T-box protein; RUNX1, runt-related transcription factor 1; CREB, cyclic AMP-responsive element-binding protein; JKK-1, dual specificity mitogen-activated protein kinase kinase JKK-1; and DAF-16, forkhead box protein O3

Candidate Homo sapiens genes, from OCR of the figure and alias matching: HNF4A, ATM, EEF2K, APC, JAK1, JAK2, LAT, JUN, RORA, RUNX1
